Design and Synthesis of New Withaferin A Inspired Hedgehog Pathway Inhibitors
Design and Synthesis of New Withaferin A Inspired Hedgehog Pathway Inhibitors. Elisa Bonandi, et al. Chemistry. 2021 Jun 4;27(32):8350-8357. PMC8251939, SF5

Stereoselective synthesis of the enantiomers of compounds 13 b and 14 b.

Automatic matches of the figure's words to Mus musculus gene names (unchecked): oh, Boc, thf
